Reaction: H(+) + corticosterone + NADPH = 5beta-dihydrocorticosterone + NADP(+)
Mass and charge balanced.

The same reaction in each source database:
- KEGG: 11beta,21-Dihydroxy-5beta-pregnane-3,20-dione + NADP+ <=> Corticosterone + NADPH + H+
- MetaCyc: 5beta-dihydrocorticosterone + NADP+ <= corticosterone + NADPH + H+
- Rhea: corticosterone + NADPH + H(+) = 5beta-dihydrocorticosterone + NADP(+)
- ModelSEED: NADP + 5beta-Pregnane-11beta,21-diol-3,20-dione = NADPH + H+ + Corticosterone

Names: 11beta,21-dihydroxy-5beta-pregnane-3,20-dione:NADP+ 4,5-oxidoreductase; 11beta,21-dihydroxy-5beta-pregnane-3,20-dione:NADP+4,5-oxidoreductase; R03850; Delta(4)-3-oxosteroid 5beta-reductase
EC numbers: 1.3.1.3 (Delta(4)-3-oxosteroid 5beta-reductase)
Source identifiers: KEGG R03850, MetaCyc RXN-23678, Rhea 46664, ModelSEED rxn14379
MetaNetX MNXR108475
